Organism: Rattus norvegicus
Source: CORUM
Cell line: brain
Purification: coimmunoprecipitation
Reference: PMID 23792689

Subunits (4):
- Bcl2l1 (Bcl2-like 1): Bcl-2-like protein 1
- Clta (clathrin, light chain A): Clathrin light chain A
- Dnm1l (dynamin 1-like): Dynamin-1-like protein
- Mff (mitochondrial fission factor): Mitochondrial fission factor

Complex: Bcl2l1-Dnm1l-Mff-Clta complex
Synonyms: Bclx-Drp1-Mff-clathrin complex
Functions: clathrin-coated pit; synaptic vesicle
